MNXR110485: R06725

Reaction: Retronecine = Trachelanthamidine
Not balanced or not checked.

The same reaction in each source database:
- KEGG R06725: Trachelanthamidine <=> Retronecine
- ModelSEED rxn04556 (R06725): Trachelanthamidine = Retronecine
